Regulon: FadR regulon
Organism: Oceanobacillus iheyensis HTE831
Source: RegPrecise 3
Regulator type: Transcription factor
Regulation mode: repressor
Size: 10 genes in 5 operons
Method: comparative genomics reconstruction; positions are relative to the first gene's start codon
Biological process: Fatty acid degradation
Effector: Palmitoyl-CoA; Oleoyl-CoA
Regulator family: TetR
Regulator locus tag: OB2121
Regulog: FadR - Bacillales

Regulated operons:
- fadN-fadA-fadE. Site: ATGAATGAGCATTCATTCAA at -41 (score 6.6). Genes: fadN (OB2395): Enoyl-CoA hydratase (EC 4.2.1.17) / 3-hydroxyacyl-CoA dehydrogenase (EC 1.1.1.35); fadA (OB2394): 3-ketoacyl-CoA thiolase (EC 2.3.1.16); fadE (OB2393): Acyl-CoA dehydrogenase (EC 1.3.99.3).
- lcfB. Site: ATGAATGAGTATTCATTCAT at -41 (score 6.9). Genes: lcfB (OB1176): Long-chain-fatty-acid--CoA ligase (EC 6.2.1.3).
- fadF. Site: TTGACTGAATGATCATTCAT at -106 (score 6.3). Genes: fadF (OB3014): Fe-S oxidoreductase.
- fadR-fadB-etfB-etfA. Site: ATGAATGATCATTCACTCAG at -50 (score 5.9). Genes: fadR (OB2121): Transcriptional regulator of fatty acids degradation, TetR family; fadB (OB2120): Enoyl-CoA hydratase (EC 4.2.1.17); etfB (OB2119): Electron transfer flavoprotein, beta subunit; etfA (OB2118): Electron transfer flavoprotein, alpha subunit.
- Aflv_1606. Site: ATGACTGATTATTCATTCAT at -73 (score 6.6). Genes: Aflv_1606 (OB0204): hypothetical Zn-dependent hydrolase.
